Osbp2 (MGI:MGI:1921559)
GO-CAM causal activity model. Organism: Mus musculus.

Annotated activities:
- Osbp2 acts causally upstream of or within spermatid development [mutant phenotype: PMID 24245814]
Other statements:
- Osbp2 (located in apical dendrite (part of hippocampus CA3)) [direct assay: PMID 24245814]